Organism: Mus musculus
Source: Phospho.ELM

Substrates and sites (1):
- Lyn (Lyn proto-oncogene, Src family tyrosine kinase): Y508 DDFYTATEGQYQQQP; PMID 10415030

Kinase or kinase group: Csk (c-src tyrosine kinase)
